SynGO synapse annotation of L1cam
GO-CAM causal activity model. Organism: Mus musculus.
Rationale: Fig. 5: L1CAM expression in PyNs is required not only for the formation but also for the maintenance of axo-axonal synapses as shown by the induction of L1CAM knockdown at postnatal day 28 and analysis at day P40 (panels L-O). In addition, Fig. 6 shows that localization of L1CAM depends on the presence of Ankyrin G. (see also related annotation #4526 for synapse assembly) 26/02/2021 Dnyanada: The average number of gephyrin puncta per GFP puncta in the axon initial segment of the pyramidal neuron was decreased in L1CAM knockdown compared to control.. Experimental description: Temporal expression profile of endogenous L1CAM at the AIS of PyNs in LII of somatosensory cortex from CD1 mice (Legend to Fig. 5/p.366).
Gene products: L1cam

Annotated activities:
1. activity of L1cam [RNAi, confocal microscopy, immunodetection assay, knockout, over expression analysis: PMID 30846310]
   part of: maintenance of synapse structure (occurs in GABA-ergic synapse (part of neocortex)) [PMID 30846310]